Category: Autosomal Dominant Myotubular Myopathy
Organism: Homo sapiens
Source: DisGeNet, disease

Members (15):
ACTA1, BIN1, CCDC78, DNM2, MTM1, MTMR14, MYF6, MYH7, ORAI1, RYR1, SELENON, SPEG, STIM1, TPM2, TPM3